# 3-geranyl-3-[(Z)-2-isocyanoethenyl]-1H-indole cyclase (hapalindole U-forming)
KEGG reaction R13314

Equation
3-Geranyl-3-[(Z)-2-isocyanoethenyl]-1H-indole <=> Hapalindole U

Compounds
* 3-Geranyl-3-[(Z)-2-isocyanoethenyl]-1H-indole (C21837, C21H24N2)
* Hapalindole U (C21973, C21H24N2)

Enzymes
* hapalindole U synthase (EC 5.5.1.36)
